# magnesium-protoporphyrin-IX 13-monomethyl ester,NADPH:oxygen oxidoreductase (hydroxylating)
KEGG reaction R10068

Equation
Magnesium protoporphyrin monomethyl ester + 3 NADPH + 3 H+ + 3 Oxygen <=> Divinylprotochlorophyllide + 3 NADP+ + 5 H2O

Compounds
* H2O (C00001, H2O)
* NADPH (C00005, C21H30N7O17P3)
* NADP+ (C00006, C21H29N7O17P3)
* Oxygen (C00007, O2)
* H+ (C00080, H)
* Magnesium protoporphyrin monomethyl ester (C04536, C35H34MgN4O4)
* Divinylprotochlorophyllide (C11831, C35H30MgN4O5)

Substrate-product pairs
* NADPH / NADP+ (RC00001)
* Magnesium protoporphyrin monomethyl ester / Divinylprotochlorophyllide (RC03042)

Pathways
* Metabolic pathways (map01100)

Enzymes
* magnesium-protoporphyrin IX monomethyl ester (oxidative) cyclase (EC 1.14.13.81)

Orthologs
* magnesium-protoporphyrin IX monomethyl ester (oxidative) cyclase (acsF, chlE, K04035): Arabidopsis CRD1

Comment
* three-step reaction (see R06265+R06266+R06267)

Cross-references
* RHEA: 33238
